EC 1.14.11.56: L-proline cis-4-hydroxylase (BRENDA)
Reaction: L-proline + 2-oxoglutarate + O2 = cis-4-hydroxy-L-proline + succinate + CO2
Class: Oxidoreductases > Acting on paired donors, with incorporation or reduction of molecular oxygen > With 2-oxoglutarate as one donor, and incorporation of one atom of oxygen into each donor
Synonyms: cis-P4H, mlr6283, R03107

Hara, R.; Kino, K. Characterization of novel 2-oxoglutarate dependent dioxygenases converting L-proline to cis-4-hydroxy-L-proline (2009), Biochem. Biophys. Res. Commun., 379, 882-886.
Organisms: Mesorhizobium loti, Mesorhizobium loti MAFF303099, Sinorhizobium meliloti
Protein: mlr6283 (Q989T9) [Mesorhizobium loti, Mesorhizobium loti MAFF303099]; R03107 (Q92LF6) [Sinorhizobium meliloti]
Natural substrates and products: L-proline + 2-oxoglutarate + O2 -> cis-4-hydroxy-L-proline + succinate + CO2 (presence of 2-oxoglutarate is strictly required) [Mesorhizobium loti, Sinorhizobium meliloti, Mesorhizobium loti MAFF303099]
Metals and ions: Iron (presence of ferrous iron is required) [Mesorhizobium loti, Sinorhizobium meliloti]
Inhibitors (-): 1,10-phenanthroline (2 mM, no residual activity) [Mesorhizobium loti, Sinorhizobium meliloti]; Co2+ (2 mM, 3% residual activity) [Mesorhizobium loti]; Co2+ (2 mM, 2% residual activity) [Sinorhizobium meliloti]; Cu2+ (2 mM, 0.3% residual activity) [Mesorhizobium loti]; Cu2+ (2 mM, 1% residual activity) [Sinorhizobium meliloti]; diethyldicarbonate (2 mM, no residual activity) [Mesorhizobium loti, Sinorhizobium meliloti]; EDTA (2 mM, 2% residual activity) [Mesorhizobium loti]; EDTA (2 mM, 1% residual activity) [Sinorhizobium meliloti]; Fe3+ (2 mM, 68% residual activity) [Sinorhizobium meliloti]; Ni2+ (2 mM, 8% residual activity) [Mesorhizobium loti]; Ni2+ (2 mM, 4% residual activity) [Sinorhizobium meliloti]; Zn2+ (2 mM, 0.5% residual activity) [Mesorhizobium loti]; Zn2+ (2 mM, 1% residual activity) [Sinorhizobium meliloti]
KM: 0.25 mM for 2-oxoglutarate (pH 7.5, 25°C) [Mesorhizobium loti]; 0.3 mM for 2-oxoglutarate (pH 7.5, 25°C) [Sinorhizobium meliloti]; 0.54 mM for L-proline (pH 7.5, 25°C) [Mesorhizobium loti, Sinorhizobium meliloti]
kcat: 24 s-1 for L-proline (pH 7.5, 25°C) [Mesorhizobium loti]; 25 s-1 for L-proline (pH 7.5, 25°C) [Sinorhizobium meliloti]
kcat/KM: 44 mM-1 s-1 for L-proline (pH 7.5, 25°C) [Mesorhizobium loti]; 46 mM-1 s-1 for L-proline (pH 7.5, 25°C) [Sinorhizobium meliloti]
Specific activity: 684 µmol/min/mg (pH 7.5, 25°C) [Mesorhizobium loti]; 707 µmol/min/mg (pH 7.5, 25°C) [Sinorhizobium meliloti]
pH optimum: 6.5 [Mesorhizobium loti]; 7 [Sinorhizobium meliloti]
Temperature optimum: 25 °C [Mesorhizobium loti, Sinorhizobium meliloti]
Names used: mlr6283 [Mesorhizobium loti]; R03107 [Sinorhizobium meliloti]

Bach, T.M.; Hara, R.; Kino, K.; Ohtsu, I.; Yoshida, N.; Takagi, H. Microbial production of N-acetyl cis-4-hydroxy-L-proline by coexpression of the Rhizobium L-proline cis-4-hydroxylase and the yeast N-acetyltransferase Mpr1 (2013), Appl. Microbiol. Biotechnol., 97, 247-257.
Organisms: Sinorhizobium meliloti
Cloning: expression in Escherichia coli
Application: synthesis (coexpression of L-proline cis-4-hydroxylase and N-acetyltransferase Mpr1 from Saccharomyces cerevisiae converting cis-4-hydroxy-L-proline into N-acetyl cis-4-hydroxy-L-proline in Escherichia coli. M9 medium containing L-proline produces more N-acetyl cis-4-hydroxy-L-proline than LB medium containing L-proline. The addition of NaCl and L-ascorbate results in a 2fold increase in N-acetyl cis-4-hydroxy-L-proline production in the L-proline-containing M9 medium)

Koketsu, K.; Shomura, Y.; Moriwaki, K.; Hayashi, M.; Mitsuhashi, S.; Hara, R.; Kino, K.; Higuchi, Y. Refined regio- and stereoselective hydroxylation of L-pipecolic acid by protein engineering of L-proline cis-4-hydroxylase based on the X-ray crystal structure (2015), ACS Synth. Biol., 4, 383-392.
Organisms: Mesorhizobium loti, Mesorhizobium loti 1021, Mesorhizobium loti MAFF303099
Protein: R03107 (Q92LF6), mlr6283 (Q989T9) [Mesorhizobium loti]; R03107 (Q92LF6) [Mesorhizobium loti 1021]; mlr6283 (Q989T9) [Mesorhizobium loti MAFF303099]
Substrates and products: L-pipecolic acid + 2-oxoglutarate + O2 -> cis-5-hydroxy-L-pipecolic acid + cis-3-hydroxy-L-pipecolic acid + succinate + CO2 (product: the ratio between cis-5/cis-3 isomers is about 1:7) [Mesorhizobium loti, Mesorhizobium loti MAFF303099]; L-pipecolic acid + 2-oxoglutarate + O2 -> cis-5-hydroxy-L-pipecolic acid + cis-3-hydroxy-L-pipecolic acid + succinate + CO2 (product: the ratio between cis-5/cis-3 isomers is about 2:1) [Mesorhizobium loti, Mesorhizobium loti 1021]; L-proline + 2-oxoglutarate + O2 -> cis-4-hydroxy-L-proline + succinate + CO2 [Mesorhizobium loti, Mesorhizobium loti MAFF303099, Mesorhizobium loti 1021]
Metals and ions: Iron [Mesorhizobium loti]
Specific activity: 0.1 µmol/min/mg (mutant V97F, product cis-3-hydroxy-L-pipecolic acid, pH 7.2, 30°C) [Mesorhizobium loti]; 0.29 µmol/min/mg (wild-type, product cis-5-hydroxy-L-pipecolic acid, pH 7.2, 30°C) [Mesorhizobium loti]; 0.34 µmol/min/mg (wild-type, product cis-3-hydroxy-L-pipecolic acid, pH 7.2, 30°C) [Mesorhizobium loti]; 0.79 µmol/min/mg (mutant V97F, product cis-5-hydroxy-L-pipecolic acid, pH 7.2, 30°C) [Mesorhizobium loti]
Variants: V95A (no increase in hydroxylation activity nor any improvement in the cis-5/cis-3 product ratio) [Mesorhizobium loti]; V95A/V97A (no increase in hydroxylation activity nor any improvement in the cis-5/cis-3 product ratio) [Mesorhizobium loti]; V95W (mutation significantly reduces the amount of cis-3-hydroxy-L-pipecolic acid (<5%) production compared with that of cis-5-hydroxy-L-pipecolic acid) [Mesorhizobium loti]; V97A (2.5fold increase in production of cis-5-hydroxy-L-pipecolic acid, ratio of cis-5/cis-3 products is similar to wild-type) [Mesorhizobium loti]; V97C (4fold increase in production of cis-5-hydroxy-L-pipecolic acid, ration of §-cis/5cis products is similar to wild-type) [Mesorhizobium loti]; V97F (the cis-5/cis-3 product ratio improves from 1.4 for the wild-type enzyme to 5.3, the total amount of product is similar to wild-type) [Mesorhizobium loti]; V97F/V95W (significantly improved regioselectivity toward cis-5-hydroxy-L-pipecolic acid) [Mesorhizobium loti]; V97F/V95W/E114G (significantly improved regioselectivity toward cis-5-hydroxy-L-pipecolic acid and high productivity) [Mesorhizobium loti]; V97Y (the cis-5/cis-3 product ratio improves from 1.4 for the wild-type enzyme to 9.0, the total amount of product decreases) [Mesorhizobium loti]
Crystal structure: homology modeling based in the Rhizobium loti structure [Mesorhizobium loti]; in complex with in complex with Co2+, 2-oxoglutarate as cofactors, and L-proline or L-pipecolic acid. The active site is composed of a distorted jelly roll beta-sheet core, which is sandwiched by the N-terminal and C-terminal alpha-helical domains. Co2+ is coordinated by residues H106, H154, and D108 [Mesorhizobium loti]
Cloning: expression in Escherichia coli [Mesorhizobium loti]
Names used: cis-P4H [Mesorhizobium loti]; mlr6283 [Mesorhizobium loti]; R03107 [Mesorhizobium loti]

Koketsu, K.; Shomura, Y.; Moriwaki, K.; Hayashi, M.; Mitsuhashi, S.; Hara, R.; Kino, K.; Higuchi, Y. Refined regio- and stereoselective hydroxylation of L-pipecolic acid by protein engineering of L-proline cis-4-hydroxylase based on the X-ray crystal structure (2015), ACS Synth. Biol., 4, 383-392 .
Organisms: Mesorhizobium loti, Sinorhizobium meliloti
Protein: mlr6283 (Q989T9) [Mesorhizobium loti]; R03107 (Q92LF6) [Sinorhizobium meliloti]
Reaction and mechanism: L-proline + 2-oxoglutarate + O2 = cis-4-hydroxy-L-proline + succinate + CO2 (proposed catalytic mechanism of cis-P4H with L-proline and L-pipecolate as substrates with 2-oxoglutarate and O2, overview) [Mesorhizobium loti, Sinorhizobium meliloti]
Natural substrates and products: L-pipecolate + 2-oxoglutarate + O2 -> cis-5-hydroxypipecolate + cis-3-hydroxypipecolate + succinate + CO2 [Mesorhizobium loti, Sinorhizobium meliloti]; L-proline + 2-oxoglutarate + O2 -> cis-4-hydroxy-L-proline + succinate + CO2 [Mesorhizobium loti, Sinorhizobium meliloti]
Metals and ions: Co2+ (exogenous Co2+ is coordinated by residues H106, H154, and D108. Co2+ is a mimic of the catalytic metal center because of its stability under aerobic conditions and its enzymatic inactivity under anaerobic conditions. The cis-face of the C4 carbon of L-Pro is properly oriented toward Co2+, which in nature exists as FeIV=O during the hydroxylation reaction, to generate the enantiopure cis-4-hydroxyproline) [Mesorhizobium loti]; Fe2+ (dependent on) [Mesorhizobium loti, Sinorhizobium meliloti]
Function: evolution (proline hydroxylases are representative members of the nonheme Fe2+/2-oxoglutarate-dependent dioxygenase family) [Mesorhizobium loti, Sinorhizobium meliloti]; I95, I97, and E114 are active site residues, the active site was composed of a distorted jelly roll beta-sheet core, which is sandwiched by the N-terminal and C-terminal alpha-helical domains [Mesorhizobium loti]; V95, V97, and G114 are active site residues, a structure homology model of the SmP4H triple mutant V97F/V95W/E114G is constructed based on the MlP4H crystal structure [Sinorhizobium meliloti]; physiological function (the enzyme catalyze the hydroxylation of L-proline, generating cis-4-hydroxy-L-proline, as well as the hydroxylation of L-pipecolic acid (L-Pip), generating two regioisomers, cis-5-hydroxypipecolate and cis-3-hydroxypipecolate in a 6:4 ratio) [Mesorhizobium loti, Sinorhizobium meliloti]
Variants: V95A (site-directed mutagenesis, the mutant does not show any increase in hydroxylation activity nor any improvement in the cis-5/cis-3 ratio compared to the wild-type enzyme) [Sinorhizobium meliloti]; V95A/V97A (site-directed mutagenesis, the mutant does not show any increase in hydroxylation activity nor any improvement in the cis-5/cis-3 ratio compared to the wild-type enzyme) [Sinorhizobium meliloti]; V97A (site-directed mutagenesis, the mutant shows increased activity and production of cis-4-hydroxy-L-proline) [Sinorhizobium meliloti]; V97C (site-directed mutagenesis) [Sinorhizobium meliloti]; V97F (site-directed mutagenesis, the mutant shows improved regioselectivity of hydroxylation, the cis-5/cis-3 ratio improves from 1.4 for the wild-type enzyme to 5.3 for the mutant, the increase in activity is similar compared to mutant V97A, the V97F mutant demonstrates higher selectivity of C5-hydroxylation) [Sinorhizobium meliloti]; V97F/V95W (site-directed mutagenesis, the mutant shows improved regioselectivity and increased activity of hydroxylation) [Sinorhizobium meliloti]; V97F/V95W/E114G (site-directed mutagenesis, protein engineering of L-proline cis-4-hydroxylase based on the X-ray crystal structure leading to refined regio- and stereoselective hydroxylation of L-pipecolic acid, the engineered mutant enzyme produces 96% cis-5-hydroxypipecolate and 4% cis-3-hydroxypipecolate while the wild-type produces 60% cis-5-hydroxypipecolate and 40% cis-3-hydroxypipecolate. A structure homology model of the SmP4H triple mutant V97F/V95W/E114G is constructed based on the MlP4H crystal structure. addition of the E114G mutation improves the activity approximately 2fold compared to double mutant V97F/V95W. The triple mutant shows the highest growth and productivity of cis-5-hydroxy-L-pipecolate in a regioselective manner) [Sinorhizobium meliloti]; V97Y (site-directed mutagenesis, the mutant shows improved regioselectivity of hydroxylation, the cis-5/cis-3 ratio improves from 1.4 for the wild-type enzyme to 9.0 for the mutant, the increase in activity is decreased compared to mutant V97F) [Sinorhizobium meliloti]
pH optimum: 7.2 (assay at) [Mesorhizobium loti, Sinorhizobium meliloti]
Temperature optimum: 30 °C (assay at) [Mesorhizobium loti, Sinorhizobium meliloti]
Crystal structure: purified recombinant enzyme MlP4H in complex with Co2+, 2-oxoglutarate and L-Pro or L-Pip, the MlP4H protein used for crystallization includes an extra (Met)-Ser-Ala-Trp-Ser-His-Pro-Gln-Phe-Gly-Lys-Gly-Ala strep-tag II peptide at its N-terminus, and the original start codon of the wild-type is replaced by the underlined alanine, followed by the second codon of the wild-type. Crystallization of L-Pro complex crystals by sitting-drop vapor diffusion method mixing 0.001 ml of 28 mg/ml protein solution containing 2 mM CoCl2, 10 mM 2-oxoglutarate, and 20 mM L-Pro with reservoir solution containing 0.1 M bis-Tris propane, pH 8.5, 0.2 M sodium malonate, and 25% v/v PEG 3350, or of L-Pip complex crystals by sitting drop vapour diffusion method mixing 0.001 ml of 28 mg/ml protein solution containing 2 mM CoCl2, 10 mM ?2-oxoglutarate, and 20 mM L-Pip with 0.001 ml of reservoir solution containing 0.1 M CAPS, pH 10.5, 0.1 M lithium sulfate, and 1.8 M ammonium sulfate, all at 15°C, X-ray diffraction structure determination and analysis at 1.3-2.8 A resolution, by single-wavelength dispersion method with the bound Co2+ at the active site used as the anomalous scatter or by molecular replacement using the first L-Pro-bound structure as a search model [Mesorhizobium loti]
Cloning: recombinant expression of Strep-tagged wild-type enzyme in Escherichia coli strain W3110 [Mesorhizobium loti]; recombinant expression of wild-type and mutant enzymes in Escherichia coli strain W3110 [Sinorhizobium meliloti]
Purification: recombinant Strep-tagged wild-type enzyme from Escherichia coli strain W3110 extract by ultracentrifugation, affinity and anion exchange chrmatography, and gel filtration [Mesorhizobium loti]
Names used: cis-P4H [Mesorhizobium loti, Sinorhizobium meliloti]; MlP4H [Mesorhizobium loti]; SmP4H [Sinorhizobium meliloti]

Meyer, F.; Frey, R.; Ligibel, M.; Sager, E.; Schroer, K.; Snajdrova, R.; Buller, R. Modulating chemoselectivity in a Fe(II)/alpha-ketoglutarate-dependent dioxygenase for the oxidative modification of a nonproteinogenic amino acid (2021), ACS Catal., 11, 6261-6269 .
Organisms: Sinorhizobium meliloti
Protein: R03107 (Q92LF6)
Natural substrates and products: L-proline + 2-oxoglutarate + O2 -> cis-4-hydroxy-L-proline + succinate + CO2
Substrates and products: L-homophenylalanine + 2-oxoglutarate + O2 -> ? + succinate + CO2 (mutant enzyme W40M shows 8.3fold increase in turnover number for L-homophenylalanine as compared to wild-type enzyme and mutant enzyme W40M/I103L shows 112fold increase in turnover number. Mutation reprograms the natural hydroxylase to predominantly act as a desaturase, giving almost exclusively 3,4-desaturated L-homophenylalanine, through capability of tyrosine to serve as a catalytic entity in the reaction mechanism); L-proline + 2-oxoglutarate + O2 -> cis-4-hydroxy-L-proline + succinate + CO2 (acceptance of the native substrate L-proline is almost completely abolished in the mutant enzymes W40M und W40M/I103L)
Metals and ions: Fe2+ (Fe2+-dependent enzyme)
KM: 0.24 mM for L-homophenylalanine (20°C, pH not specified in the publication, mutant enzyme W40M); 0.3 mM for L-homophenylalanine (20°C, pH not specified in the publication, mutant enzyme W40M/I103L); 1.1 mM for L-homophenylalanine (20°C, pH not specified in the publication, wild-type enzyme)
kcat: 0.00025 s-1 for L-homophenylalanine (20°C, pH not specified in the publication, wild-type enzyme); 0.0021 s-1 for L-homophenylalanine (20°C, pH not specified in the publication, mutant enzyme W40M); 0.028 s-1 for L-homophenylalanine (20°C, pH not specified in the publication, mutant enzyme W40M/I103L)
kcat/KM: 0.0002 mM-1 s-1 for L-homophenylalanine (20°C, pH not specified in the publication, wild-type enzyme); 0.0086 mM-1 s-1 for L-homophenylalanine (20°C, pH not specified in the publication, mutant enzyme W40M); 0.07 mM-1 s-1 for L-homophenylalanine (20°C, pH not specified in the publication, mutant enzyme W40M/I103L)
Variants: W40M (acceptance of the native substrate L-proline is almost completely abolished. 8.3fold increase in turnover number for L-homophenylalanine as compared to wild-type enzyme. Mutation reprograms the natural hydroxylase to predominantly act as a desaturase, giving almost exclusively 3,4-desaturated L-homophenylalanine, through capability of tyrosine to serve as a catalytic entity in the reaction mechanism); W40M/I103L (acceptance of the native substrate L-proline is almost completely abolished. 112fold increase in turnover number for L-homophenylalanine and and about 300fold improved kcat/Km compared to the wild-type enzyme)
Names used: L-proline cis-4-hydroxylase; SmP4H

Papadopoulou, A.; Meierhofer, J.; Meyer, F.; Hayashi, T.; Schneider, S.; Sager, E.; Buller, R. Re-programming and optimization of a L-proline cis-4-hydroxylase for the cis-3-halogenation of its native substrate (2021), ChemCatChem, 13, 3914-3919 .
Organisms: Sinorhizobium meliloti
Protein: R03107 (Q92LF6)
Variants: D108G (remodeling of L-proline cis-4-hydroxylase into a halogenase. Halogenation of L-proline exclusively occurs at the C3-position, the retained hydroxylation activity leads to derivatization at the C4-position)